Type: chemical
Organism: Homo sapiens

Targets:
1. [this chemical] up-regulates the activity of OPRD1 by chemical activation. PMID 9686407
2. [this chemical] up-regulates the activity of OPRK1 by chemical activation. PMID 9686407, PMID 9262330
3. [this chemical] up-regulates the activity of OPRM1 by chemical activation. PMID 9686407

Regulator: pentazocine
Identifier: CHEBI:7982